Organism: Mycobacterium bovis (strain BCG / Tokyo 172 / ATCC 35737 / TMC 1019)

Member: Proteasome-associated ATPase, gene mpa (JTY_2126), UniProt C1AQ31
  Function: ATPase which is responsible for recognizing, binding, unfolding and translocation of pupylated proteins into the bacterial 20S proteasome core particle. May be essential for opening the gate of the 20S proteasome via an interaction with its C-terminus, thereby allowing substrate entry and access to the site of proteolysis. Thus, the C-termini of the proteasomal ATPase may function like a 'key in a lock' to induce gate opening and therefore regulate proteolysis.
  Evidence for the pathway: by sequence model
Member: Pup--protein ligase, gene pafA (JTY_2111), UniProt C1AQ16, EC 6.3.1.19
  ATP + [prokaryotic ubiquitin-like protein]-L-glutamate + [protein]-L-lysine = ADP + phosphate + N(6)-([prokaryotic ubiquitin-like protein]-gamma-L-glutamyl)-[protein]-L-lysine.
  Function: Catalyzes the covalent attachment of the prokaryotic ubiquitin-like protein modifier Pup to the proteasomal substrate proteins, thereby targeting them for proteasomal degradation. This tagging system is termed pupylation. The ligation reaction involves the side-chain carboxylate of the C-terminal glutamate of Pup and the side-chain amino group of a substrate lysine.
  Evidence for the pathway: by sequence model
Member: Proteasome subunit alpha, gene prcA (JTY_2120), UniProt C1AQ25
  Regulation: The formation of the proteasomal ATPase ARC-20S proteasome complex, likely via the docking of the C-termini of ARC into the intersubunit pockets in the alpha-rings, may trigger opening of the gate for substrate entry. Interconversion between the open-gate and close-gate conformations leads to a dynamic regulation of the 20S proteasome proteolysis activity.
  Location: Cytoplasm
  Function: Component of the proteasome core, a large protease complex with broad specificity involved in protein degradation.
  Evidence for the pathway: by sequence model
Member: Proteasome subunit beta, gene prcB (JTY_2121), UniProt C1AQ26, EC 3.4.25.1
  Cleavage of peptide bonds with very broad specificity.
  Regulation: The formation of the proteasomal ATPase ARC-20S proteasome complex, likely via the docking of the C-termini of ARC into the intersubunit pockets in the alpha-rings, may trigger opening of the gate for substrate entry. Interconversion between the open-gate and close-gate conformations leads to a dynamic regulation of the 20S proteasome proteolysis activity.
  Location: Cytoplasm
  Evidence for the pathway: by sequence model
Member: Prokaryotic ubiquitin-like protein Pup, gene pup (JTY_2122), UniProt C1AQ27
  Function: Protein modifier that is covalently attached to lysine residues of substrate proteins, thereby targeting them for proteasomal degradation. The tagging system is termed pupylation.
  Evidence for the pathway: by sequence model

Pathway: proteasomal Pup-dependent pathway (protein degradation) in Mycobacterium bovis (strain BCG / Tokyo 172 / ATCC 35737 / TMC 1019).
